Olfr361 (MGI:MGI:3030195)
GO-CAM causal activity model. Organism: Mus musculus.

Annotated activities:
- Or12k8 acts causally upstream of or within sensory perception of smell [sequence alignment: PMID 14611657]
- Or12k8 acts causally upstream of or within G protein-coupled receptor signaling pathway [sequence alignment: PMID 14611657]
- Or12k8 has olfactory receptor activity [sequence alignment: PMID 14611657]
Other statements:
- Or12k8 (located in membrane) [sequence alignment: PMID 14611657]